Caption: Microglia-synapse interactions in AD: The state and transcriptional properties of microglia are altered by the induction of abnormally deposited oligomeric Aβ. Microglia can effectively phagocytose Aβ oligomers with the assistance of TREM when new Aβ oligomers are generated while performing their anti-inflammatory effects. Microglia form a “barrier” around Aβ plaques to prevent Aβ from damaging surrounding cells (including synapses) and limit the growth of fibers within Aβ plaques. Meanwhile, microglia can secrete hydrolases that promote the degradation of Aβ plaques. Synapses damaged by Aβ can be recognized and phagocytosed by microglia through the complement pathway, thereby reducing the spread of damage along axons and limiting the damage near plaques. With the accumulation of tau and NFT, the pro-inflammatory effects of microglia gradually enhanced, the phagocytosis of Aβ by microglia gradually weakened; microglia-induced peripheral astrocytes adopting a neurotoxic A1 phenotype; The reduction or deficiency of SIRPα increases the abnormal pruning of synaptic structures by microglia, further leading to the loss of neurons and synapses
Paper: Roles of Microglia in Synaptogenesis, Synaptic Pruning, and Synaptic Plasticity in Physiological Conditions and Central Nervous System Disorders. Meizhen Xie, et al. Curr Neuropharmacol. 2025 Feb 26;24(1). PMC13054735, F2
Pathway figure: Microglia-synapse interactions in AD: The state and transcriptional properties of microglia are altered by the induction of abnormally deposited oligomeric AB
